Organism: Methanococcus vannielii

Sub-pathway: L-arginine from L-ornithine and carbamoyl phosphate
Step 2 of 3: Argininosuccinate synthase, gene argG, UniProt P13256, EC 6.3.4.5
  L-citrulline + L-aspartate + ATP = 2-(N(omega)-L-arginino)succinate + AMP + diphosphate + H(+) [RHEA:10932]
  Location: Cytoplasm
  Evidence for the pathway: by sequence model

Pathway: L-arginine biosynthesis (amino-acid biosynthesis) in Methanococcus vannielii.
